Drug: Promethazine hydrochloride, phenylephrine hydrochloride and codeine phosphate
KEGG drug D12138
Also called: Phenergan vc w/ codeine (TN); Pherazine vc w/ codeine (TN); Prometh vc w/ codeine (TN)

## Properties
Component: Promethazine hydrochloride, Phenylephrine hydrochloride, Codeine phosphate

## Efficacy
Cold remedy

## Classification
Anatomical Therapeutic Chemical (ATC) classification > S SENSORY ORGANS > S01 OPHTHALMOLOGICALS > S01G DECONGESTANTS AND ANTIALLERGICS > S01GA Sympathomimetics used as decongestants > S01GA55 Phenylephrine, combinations
USP drug classification > Respiratory Tract/Pulmonary Agents > Cold-Cough > Codeine Phosphate/ Phenylephrine Hydrochloride/ Promethazine Hydrochloride

## Comment
ATC code: S01GA55
Product: D12138<US>

## Cross-references
PubChem: 497620551
